Secretory cell (SC) differentiation programs
Transcriptional Regulation of Airway Epithelial Cell Differentiation: Insights into the Notch Pathway and Beyond. Guadalupe Cumplido-Laso, et al. Int J Mol Sci. 2023 Oct;24(19):14789. PMC10573127, F3

Schematic representation of secretory cell (SC) differentiation programs. Black lines ending with a perpendicular line indicate an inhibitory effect, while arrows show a stimulatory result; up- and downward red arrows indicate stimulation and suppression, respectively. Suprabasal cells activated by the NOTCH pathway activate the transcription factor HEY, leading to the repression of the MCC gene expression program and the differentiation in SCs [20]. Conversely, intermediate cells that do not receive active NOTCH signaling trigger a network involving MYCL, GMNC, and MCIDAS, leading to the differentiation into MCC precursors [20]. KLF4 and KLF5 repress the CFTR transcript, determining epithelial cell fate toward being secretory (club and goblet) [22,27]. The fates of club or goblet cells are determined by the expression of different transcription factors such as FOXM1, RUNX2, FOXA3, and SPDEF to goblet cells, while FOXA2 and TTF-1 inhibit genes implicated in goblet cell differentiation (Muc5ac, Muc15, Agr2, FOXA3, Clca1, Ptger3) [21,23,24,103]. In addition, FOXA2 and TTF-1 are relevant transcriptional regulators of genes expressed selectively in club cells (Scgb1a1, Sftpb, Sftpa1, Sftpd, Aqp5, Scnn1b, Scnn1g) [21,104,105,106]. Created with BioRender.com (accessed on 10 July 2023).

Possible Homo sapiens genes, matched automatically to the figure's text: GMNC, MYCL, HEY, CFTR, MCIDAS, IL13, RUNX2, FOXM1, SPDEF, SCGB1A1, FOXA2, SFTPB, SFTPA1, SFTPD, AQP5, SCNN1B, KLF5, SCNN1G, KLF4, MUC5AC, MUC15, AGR2, FOXA3, CLCA1, PTGER3
